FABP3, fatty acid binding protein 3, muscle and heart (mammary-derived growth inhibitor) (Homo sapiens)

Lipid-related gene in the LIPID MAPS Proteome Database (LMP002625). Gene ID 2170. UniProt P05413.

Synonyms: FABP11; H-FABP; M-FABP; MDGI; O-FABP
Alternate names: fatty acid-binding protein, heart; fatty acid binding protein 11; mammary-derived growth inhibitor; muscle fatty acid-binding protein; Fatty acid-binding protein 3, muscle; heart-type fatty acid-binding protein
Map Location: 1p33-p32
Summary: The intracellular fatty acid-binding proteins (FABPs) belongs to a multigene family. FABPs are divided into at least three distinct types, namely the hepatic-, intestinal- and cardiac-type. They form 14-15 kDa proteins and are thought to participate in the uptake, intracellular metabolism and/or transport of long-chain fatty acids. They may also be responsible in the modulation of cell growth and proliferation. Fatty acid-binding protein 3 gene contains four exons and its function is to arrest growth of mammary epithelial cells. This gene is a candidate tumor suppressor gene for human breast cancer. [provided by RefSeq, Jul 2008]
Function: FABP are thought to play a role in the intracellular transport of long-chain fatty acids and their acyl-CoA esters.
Similarity: Belongs to the calycin superfamily. Fatty-acid binding protein (FABP) family.
Subcellular Location: Cytoplasm.
KEGG pathways: PPAR signaling pathway
GO function: cytoskeletal protein binding (IPI); icosatetraenoic acid binding (IEA); long-chain fatty acid binding (IDA); long-chain fatty acid transporter activity (IEA); oleic acid binding (IDA)
GO process: cholesterol homeostasis (ISS); fatty acid metabolic process (IEA); long-chain fatty acid import (ISS); negative regulation of cell proliferation (TAS); phospholipid homeostasis (ISS); positive regulation of phospholipid biosynthetic process (IC); regulation of fatty acid oxidation (ISS); response to drug (IEA); response to fatty acid (IEA); response to insulin (IEA)
GO component: cytosol (TAS); extracellular space (IDA); extracellular vesicular exosome (IDA); sarcoplasm (IEA)
Domains: Calycin; Calycin-like; Cytosolic fatty-acid binding; Lipocalin/cytosolic fatty-acid binding domain